MNXR115094: UDP-galactose:O-beta-D-xylosylprotein 4-beta-D-galactosyltransferase

Reaction: UDP (MNXM1102128) + O(3)-(4-beta-D-galactosyl-beta-D-xylosyl)-L-serine residue (MNXM11188) + H(+) (MNXM1) = UDP-alpha-D-galactose (MNXM1104754) + O(3)-(beta-D-xylosyl)-L-serine residue (MNXM726724)
Mass and charge balanced.
EC numbers: 2.4.1.133 (xylosylprotein 4-beta-galactosyltransferase)

The same reaction in each source database:
- MetaCyc 2.4.1.133-RXN: UDP-alpha-D-galactose + a 3-O-(beta-D-xylosyl)-L-seryl-[protein] => a 3-O-[beta-D-galactosyl-(1->4)-beta-D-xylosyl]-L-seryl-[protein] + H+ + UDP
- ModelSEED rxn17511 (UDP-galactose:O-beta-D-xylosylprotein 4-beta-D-galactosyltransferase; 2.4.1.133-RXN.c; UDP-D-galactose:D-xylose galactosyltransferase; UDP-D-galactose:xylose galactosyltransferase; galactosyltransferase I; uridine diphosphogalactose-xylose galactosyltransferase; xylosylprotein 4-beta-galactosyltransferase): UDP-galactose + Core-Protein-L-Ser-Xyl = UDP + CPD-8202
- ModelSEED rxn17512 (UDP-galactose:O-beta-D-xylosylprotein 4-beta-D-galactosyltransferase; 2.4.1.133-RXN.g; UDP-D-galactose:D-xylose galactosyltransferase; UDP-D-galactose:xylose galactosyltransferase; galactosyltransferase I; uridine diphosphogalactose-xylose galactosyltransferase; xylosylprotein 4-beta-galactosyltransferase): UDP-galactose + Core-Protein-L-Ser-Xyl = UDP + CPD-8202
- ModelSEED rxn42169: Core-Protein-L-Ser-Xyl + UDP-D-galactopyranose = UDP + CPD-8202
